Aricine
KEGG compound C09037

## Properties
  Formula: C22H26N2O4
  Exact mass: 382.1893
  Mol weight: 382.45

## Classification
  Phytochemical compounds > Alkaloids > Alkaloids derived from tryptophan and anthranilic acid > Indole alkaloids

## Cross-references
  CAS: 482-91-7
  PubChem: 11229
  KNApSAcK: C00001690
  NIKKAJI: J342.370K
